MNXR170044: tRNA-dihydrouridine(47) synthase [NAD(P)(+)]

Reaction: 5,6-dihydrouridine(47) in tRNA + NAD(+) = uridine(47) in tRNA + NADH
Not balanced or not checked.
Compounds:
- 5,6-dihydrouridine(47) in tRNA (MNXM1090665; rheaG:13539)
- NAD(+) (MNXM8; chebi:57540), C21H26N7O14P2, charge -1, SMILES NC(=O)C1=CC=C[N+]([C@@H]2O[C@H](COP(=O)([O-])OP(=O)([O-])OC[C@H]3O[C@@H](N4C=NC5=C4N=CN=C5N)[C@H](O)[C@@H]3O)[C@@H](O)[C@H]2O)=C1
- uridine(47) in tRNA (MNXM1090666; rheaG:13540)
- NADH (MNXM10; chebi:57945), C21H27N7O14P2, charge -2, SMILES NC(=O)C1=CN([C@@H]2O[C@H](COP(=O)([O-])OP(=O)([O-])OC[C@H]3O[C@@H](N4C=NC5=C4N=CN=C5N)[C@H](O)[C@@H]3O)[C@@H](O)[C@H]2O)C=CC1
EC numbers: 1.3.1.89 (tRNA-dihydrouridine(47) synthase [NAD(P)(+)])

The same reaction in each source database:
- Rhea 53364: 5,6-dihydrouridine(47) in tRNA + NAD(+) = uridine(47) in tRNA + NADH + H(+)
